HU complex variant 2
Organism: Escherichia coli K-12
Complex Portal accession: CPX-1960
Also called: HUb-DNA-complex; HUbeta-DNA-complex; dbhb dimer
Assembly: Homodimer

Histone-like DNA-binding complex. Preferentially binds cruciform DNA in comparison to the alpha/beta heterodimer (CPX-1958) or alpha homodimer (CPX-1959) that bind to several forms of bent, kinked or damaged DNA. The precise role for the beta homodimer is unknown as knock-out mutants produce no measurable phenotype.

Properties: Homodimer. Binds to double-stranded DNA.

Gene Ontology: HU-DNA complex (GO:1990178); DNA binding (GO:0003677); bacterial nucleoid DNA packaging (GO:0036386)

Components:
1. hupB (DNA-binding protein HU-beta, UniProt P0ACF4), 2 copies

PDB structures: 4p3v
Evidence: physical interaction evidence used in manual assertion (ECO:0000353); intact:EBI-6678759
References: PMID 12875839